3-phosphoshikimate 1-carboxyvinyltransferase (gene AROA, UniProt A1A9I5, HMDBP12899); also called 5-enolpyruvylshikimate-3-phosphate synthase, EPSP synthase, EPSPS

Organism: Escherichia coli APEC O1
EC: 2.5.1.19
Specific function: Catalyzes the transfer of the enolpyruvyl moiety of phosphoenolpyruvate (PEP) to the 5-hydroxyl of shikimate-3-phosphate (S3P) to produce enolpyruvyl shikimate-3-phosphate and inorganic phosphate.
Domains: EPSP_synthase (PF00275)

Pathways:
Biosynthesis of amino acids (map01230); Biosynthesis of secondary metabolites (map01110); chorismate biosynthesis; Phenylalanine, tyrosine and tryptophan biosynthesis (map00400)

Associated metabolites:
D-Erythrose; Shikimate-3-phosphate

Gene Ontology:
Biological process: cellular amino acid biosynthetic process; aromatic amino acid family biosynthetic process; chorismate biosynthetic process
Cellular component: cytoplasm
Molecular function: 3-phosphoshikimate 1-carboxyvinyltransferase activity

References:
PMID 17293413